Organism: Pelagibacter ubique (strain HTCC1062)

Sub-pathway: (S)-dihydroorotate from bicarbonate
Step 2 of 3: Aspartate carbamoyltransferase catalytic subunit, gene pyrB (SAR11_1080), UniProt Q4FLQ4, EC 2.1.3.2
  carbamoyl phosphate + L-aspartate = N-carbamoyl-L-aspartate + phosphate + H(+) [RHEA:20013]
  Function: Catalyzes the condensation of carbamoyl phosphate and aspartate to form carbamoyl aspartate and inorganic phosphate, the committed step in the de novo pyrimidine nucleotide biosynthesis pathway.
  Evidence for the pathway: by sequence model

Pathway: UMP biosynthesis via de novo pathway (pyrimidine metabolism) in Pelagibacter ubique (strain HTCC1062).
